PHYHIP (phytanoyl-CoA 2-hydroxylase interacting protein)
Signalling relations curated in SPIKE. Organism: Homo sapiens.

- Interacts with: EEF1A1 (IP) [PMID 16169070]; PHYHIP (Y2H) [PMID 16169070]; PHYHIP (Y2H) [PMID 16169070]; NFE2 (IP) [PMID 16169070]; SUPT5H (Y2H) [PMID 16169070, 17145710]; S100A13 (IP) [PMID 16169070]; SMARCC2 (IP) [PMID 16169070, 16713569]; WDR89 (Y2H) [PMID 16169070, 17145710]; METTL18 (Y2H) [PMID 17145710]; PNPLA2 (IP) [PMID 16169070]; NDUFV3 (IP) [PMID 16169070]; CCR5 (Y2H) [PMID 17145710]; TTR (IP) [PMID 16169070]; MAGED4 (Y2H) [PMID 16169070]; MED8 (IP) [PMID 16169070]; ERG28 (IP) [PMID 16169070]; HDAC11 (IP) [PMID 16169070]; PPIE (IP) [PMID 16169070]; PRMT5 (IP) [PMID 16169070]; NDRG1 (IP) [PMID 16169070]; ZZEF1 (IP) [PMID 16169070]; COPS6 (IP) [PMID 16169070]; MAGED4B (IP) [PMID 16169070]; HNRNPA1 (IP) [PMID 16169070]